3-sulfolactaldehyde dehydrogenase
Rhea reaction RHEA:47928

Enzyme classification: EC 1.2.1.97, 3-sulfolactaldehyde dehydrogenase
Equation: (2S)-3-sulfolactaldehyde + NADP(+) + H2O = (2S)-3-sulfolactate + NADPH + 2 H(+)
Left side:
- (2S)-3-sulfolactaldehyde [L-3-sulfolactaldehyde(1−)]: CHEBI:90109; formula C3H5O5S, charge -1; SMILES O=C[C@H](O)CS(=O)(=O)[O-]
- NADP(+) [NADP(3−)]: CHEBI:58349; formula C21H25N7O17P3, charge -3; SMILES NC(=O)c1ccc[n+]([C@@H]2O[C@H](COP(=O)([O-])OP(=O)([O-])OC[C@H]3O[C@@H](n4cnc5c(N)ncnc54)[C@H](OP(=O)([O-])[O-])[C@@H]3O)[C@@H](O)[C@H]2O)c1
- H2O [water]: CHEBI:15377; formula H2O, charge 0; SMILES O
Right side:
- (2S)-3-sulfolactate [(S)-3-sulfonatolactate(2−)]: CHEBI:61289; formula C3H4O6S, charge -2; SMILES O=C([O-])[C@H](O)CS(=O)(=O)[O-]
- NADPH [NADPH(4−)]: CHEBI:57783; formula C21H26N7O17P3, charge -4; SMILES NC(=O)C1=CN([C@@H]2O[C@H](COP(=O)([O-])OP(=O)([O-])OC[C@H]3O[C@@H](n4cnc5c(N)ncnc54)[C@H](OP(=O)([O-])[O-])[C@@H]3O)[C@@H](O)[C@H]2O)C=CC1
- 2 x H(+) [hydron]: CHEBI:15378; formula H, charge 1; SMILES [H+]
Reaction SMILES (left to right): [H]C(=O)[C@H](O)CS(=O)(=O)[O-].NC(=O)C1=CC=C[N+]([C@@H]2O[C@H](COP(=O)([O-])OP(=O)([O-])OC[C@H]3O[C@@H](N4C=NC5=C4N=CN=C5N)[C@H](OP(=O)([O-])[O-])[C@@H]3O)[C@@H](O)[C@H]2O)=C1.[H]O[H]>>O=C([O-])[C@H](O)CS(=O)(=O)[O-].NC(=O)C1=CN([C@@H]2O[C@H](COP(=O)([O-])OP(=O)([O-])OC[C@H]3O[C@@H](N4C=NC5=C4N=CN=C5N)[C@H](OP(=O)([O-])[O-])[C@@H]3O)[C@@H](O)[C@H]2O)C=CC1.[H+].[H+]
Status: approved, chemically balanced.
Gene Ontology function: GO:0033721 aldehyde dehydrogenase (NADP+) activity
Cross-references: MetaCyc RXN-17101; KEGG R11678
Specific form of: an aldehyde + NADP(+) + H2O = a carboxylate + NADPH + 2 H(+) (RHEA:11888)

Enzymes curated in Swiss-Prot (1 proteins, 1 organisms):
- Pseudomonas putida (Arthrobacter siderocapsulatus): PpSQ1_00395, 3-sulfolactaldehyde dehydrogenase (P0DOV9; experimental; PMID:26195800)

Literature: PMID:26195800
